A mathematical model

Component G_a
  values: G_a = 0.01 micromolar
  d(G_a)/dtime = k1 + k2 * G_a - k3 * G_a * PLC / (G_a + K4) - k5 * Ca_cyt * G_a / (G_a + K6)
Component PLC
  values: PLC = 0.01 micromolar
  d(PLC)/dtime = k7 * G_a - k8 * PLC / (PLC + K9)
Component Ca_ER
  values: Ca_ER = 10 micromolar
  d(Ca_ER)/dtime = (-(Ca_ER - Ca_cyt)) * k10 * Ca_cyt * PLC^4 / (PLC^4 + K11^4) + k16 * Ca_cyt / (Ca_cyt + K17)
Component Ca_mit
  values: Ca_mit = 0.001 micromolar
  d(Ca_mit)/dtime = k18 * Ca_cyt^8 / (K19^8 + Ca_cyt^8) - (Ca_mit - Ca_cyt) * k20 * Ca_cyt / (Ca_cyt + K21)
Component Ca_cyt
  values: Ca_cyt = 0.01 micromolar
  d(Ca_cyt)/dtime = (Ca_ER - Ca_cyt) * k10 * Ca_cyt * PLC^4 / (PLC^4 + K11^4) + k12 * PLC + k13 * G_a - k14 * Ca_cyt / (K15 + Ca_cyt) - k16 * Ca_cyt / (K17 + Ca_cyt) - k18 * Ca_cyt^8 / (K19^8 + Ca_cyt^8) + (Ca_mit - Ca_cyt) * k20 * Ca_cyt / (Ca_cyt + K21)
Component Enz
  values: Enz = 0 micromolar, k_act = 0.1, K_M = 0.02, k_inact = 0.043, p = 4
  d(Enz)/dtime = k_act * Ca_cyt^p / (K_M^p + Ca_cyt^p) - k_inact * Enz
Component Pro
  values: Pro = 0 micromolar, k_enz = 3, k_rem = 3
  d(Pro)/dtime = k_enz * Enz - k_rem * Pro
Component model_parameters
  values: k1 = 0.55, k2 = 0, k3 = 0.0001, K4 = 0.783, k5 = 1.24, K6 = 0.7, k7 = 5.82, k8 = 32.24, K9 = 29.09, k10 = 0.93, K11 = 2.667, k12 = 0.76, k13 = 0, k14 = 149, K15 = 0.16, k16 = 20.9, K17 = 0.05, k18 = 79, K19 = 2, k20 = 1.5, K21 = 1.5

This is larsen_olsen_kummer_2003b (CellML model, repository ModelEngineering/ExplorerSB).

Publication: PMID 14871603